Organism: Homo sapiens

Steps in order:

1. LDL binds to LRP8
Inputs: LDL [extracellular region] + LRP8 [plasma membrane]
Outputs: LDL:LRP8 [plasma membrane]
LPR8 (apoER2) is the platelet low density lipoprotein (LDL) receptor. Mice lacking ApoE develop hypercholesterolemia and later atherosclerosis (Zhang et al. 1992). Similiar results are seen in familial hypercholesterolemia, where defective apoB/E receptors fail to remove LDL from the circulation.
Where:
  LDL = complex of APOB(28-4563), 1500 CHEST, 690 PL, 170 TAGs, 670 CHOL
  CHEST = cholesteryl ester
  PL = phospholipid
  TAGs = triglyceride
  CHOL = cholesterol
  LDL:LRP8 = complex of LDL, LRP8
Evidence (PubMed): 1411543, 15459198
Leads to: step 2

2. FGR binds LDL:LRP8
Inputs: LDL:LRP8 [plasma membrane] + FGR [cytosol]
Outputs: LDL:LRP8:FGR [plasma membrane]
Tyrosine phosphorylation of LDL:LRP8 is mediated by the Src-family kinase FGR, based on a correlation of increased LRP8 phosphorylation in LDL-stimulated platelets and a transient increased co-precipitation of FGR and LRP8 upon LDL stimulation.
Where:
  LDL:LRP8:FGR = complex of LDL:LRP8, FGR
Evidence (PubMed): 15459198
Leads to: step 3

3. FGR binds and phosphorylates LRP8
Inputs: LDL:LRP8:FGR [plasma membrane] + ATP [cytosol]
Outputs: ADP [cytosol] + LDL:p-LRP8:FGR [plasma membrane]
Enzyme or catalyst: LDL:LRP8:FGR [plasma membrane], protein tyrosine kinase activity (EC 2.7.10.2)
Tyrosine phosphorylation of LDL:LRP8 is mediated by the Src-family kinase FGR, based on a correlation of increased LRP8 phosphorylation on LDL stimulation of platelets, and a transient increased co-precipitation of FGR with LRP8 upon LDL stimulation.
Where:
  LDL:p-LRP8:FGR = complex of LDL:p-LRP8, FGR
  LDL:p-LRP8 = complex of LDL, p-Y-LRP8
  p-Y-LRP8: with O4'-phospho-L-tyrosine
Evidence (PubMed): 15459198
Leads to: step 4

4. Fgr may phosphorylate p38 MAPK
Inputs: MAPK14 + 2 ATP
Outputs: 2 ADP + p-T180,Y182-MAPK14
Takes place in: cytosol
Enzyme or catalyst: FGR, non-membrane spanning protein tyrosine kinase activity (EC 2.7.10.2)
LDL stimulation of platelets leads to increased p38 MAPK activation by phosphorylation. An Src family kinase is responsible for this; Fgr is a strong candidate as it is known to bind the LDL receptor in platelets responding to LDL and in chemoattractant-induced degranulation of neutrophils activation of p38 MAPK is blocked by a triple Hck/Fgr/Lyn knockout. However fMLP-stimulated phosphorylation of MAPKs in a double hck/fgr PMNs was observed to be normal, suggesting that Lyn, rather than Fyn, is involved.
Where:
  p-T180,Y182-MAPK14: with O-phospho-L-threonine at 180, O4'-phospho-L-tyrosine at 182
Evidence (PubMed): 10754332, 17339487
Leads to: step 5

5. Phosphorylation of cPLA2 by MAPK p38 alpha
Inputs: PLA2G4A [cytosol] + 2 ATP [cytosol]
Outputs: p-S505,S727-PLA2G4A [endoplasmic reticulum membrane] + 2 ADP [cytosol]
Enzyme or catalyst: p-T180,Y182-MAPK14 [cytosol], protein serine/threonine kinase activity (EC 2.7.11.-)
MAPK p38 alpha activates cPLA2 by phosphorylation of two serine residues.
cPLA2 can be phosphorylated and activated by ERK2 (Lin et al. 1993), and were believed to be responsible for the phosphorylation of cPLA2. However, phosphorylation of cPLA2 occurred in the absence of ERK activation in human platelets stimulated with the thrombin receptor agonist peptide SFLLRN (Kramer et al. 1995), and cPLA2 phosphorylation induced by thrombin or collagen was unaffected by PKC inhibitors that prevent ERK activation (Börsch-Haubold et al. 1995). In addition, a specific inhibitor of ERKs did not block thrombin-induced cPLA2 phosphorylation (Börsch-Haubold et al. 1996).
Where:
  p-S505,S727-PLA2G4A: with O-phospho-L-serine at 505, O-phospho-L-serine at 727
Evidence (PubMed): 8761473, 7592775, 8381049, 9468497, 8910365, 7782348
Follows, from another pathway: P2Y purinoceptor 1 activates MAP kinase p38 alpha
Leads on, in another pathway, to: Phospho-cPLA2 translocates to membranes when intracellular calcium levels increase

6. PECAM1 is phosphorylated
Inputs: PECAM1 [plasma membrane] + 2 ATP [cytosol]
Outputs: 2 ADP [cytosol] + p-Y663,Y686-PECAM1(27-?) [plasma membrane]
Activators (+): LDL [extracellular region]
LDL causes a transient increase in p38 MAPK activity in platelets. After an initial phase in which LDL leads to the activation of p38MAPK, LDL leads to tyrosine phosphorylation and thereby activation of PECAM-1, which in turn leads to binding and stimulation of the Ser/Thr phosphatases PP1/PP2A which reduce the activity of p38MAPK by dephosphorylation.
Where:
  p-Y663,Y686-PECAM1(27-?): with O4'-phospho-L-tyrosine at 663, O4'-phospho-L-tyrosine at 686
Evidence (PubMed): 12689916, 12775720
Leads to: step 8, step 7, step 9

7. Interaction of PECAM-1 and SHP-1
Inputs: PTPN6 [cytosol] + p-Y663,Y686-PECAM1(27-?) [plasma membrane]
Outputs: PECAM-1:SHP-1 complex [plasma membrane]
The phosphorylation of two tandem tyrosine residues (Y663 and Y686) within the cytoplasmic domain of PECAM-1 is required for the downstream signalling events observed following PECAM-1 ligation. Both SH2 domains of SHP-1 are required in tandem to bind PECAM-1.
Where:
  PECAM-1:SHP-1 complex = complex of PTPN6, p-Y663,Y686-PECAM1(27-?)
Evidence (PubMed): 10350061, 9774457
Follows, from another pathway: Phosphorylation of PECAM-1 by Fyn or Lyn or c-Src

8. PECAM-1 binds PP2A
Inputs: PP2A [cytosol] + p-Y663,Y686-PECAM1(27-?) [plasma membrane]
Outputs: p-PECAM:PP2A [plasma membrane]
PECAM-1 co-immunoprecipitates with PP2A
Where:
  PP2A = complex of PP2A regulatory subunit B56, PP2A-catalytic subunit C, PP2A-subunit A
  PP2A regulatory subunit B56 = any of PPP2R5A, PPP2R5B, PPP2R5D, PPP2R5C, PPP2R5E
  PP2A-catalytic subunit C = any of PPP2CA, PPP2CB
  PP2A-subunit A = any of PPP2R1A, PPP2R1B
  p-PECAM:PP2A = complex of PP2A, p-Y663,Y686-PECAM1(27-?)
Evidence (PubMed): 12775720

9. Interaction of PECAM-1 and SHP-2
Inputs: PTPN11 [cytosol] + p-Y663,Y686-PECAM1(27-?) [plasma membrane]
Outputs: PECAM-1:SHP-2 complex [plasma membrane]
PECAM-1 becomes tyrosine-phosphorylated during the platelet aggregation process; the phosphorylation of two tandem tyrosine residues (Y663 and Y686) within the cytoplasmic domain is required for downstream signalling events. Phosphorylation creates docking sites for the protein-tyrosine phosphatase SHP-2. The interaction between SHP-2 and PECAM-1 is dependent upon integrin-mediated platelet/platelet interactions and occurs via the Src homology 2 (SH2) domains of the phosphatase and highly conserved phosphatase-binding motifs encompassing phosphotyrosines 663 and 686 within the cytoplasmic domain of PECAM-1.
Where:
  PECAM-1:SHP-2 complex = complex of PTPN11, p-Y663,Y686-PECAM1(27-?)
Evidence (PubMed): 9054388
Follows, from another pathway: Phosphorylation of PECAM-1 by Fyn or Lyn or c-Src

Members (17): APOB, FGR, LRP8, MAPK14, PECAM1, PLA2G4A, PPP2CA, PPP2CB, PPP2R1A, PPP2R1B, PPP2R5A, PPP2R5B, PPP2R5C, PPP2R5D, PPP2R5E, PTPN11, PTPN6

Pathway: Platelet sensitization by LDL
Reactome R-HSA-432142

Part of: Platelet homeostasis

Physiological concentrations (1g/L) of Low density lipoprotein (LDL) enhance platelet aggregation responses initiated by thrombin, collagen, and ADP. This enhancement involves the rapid phosphorylation of p38 mitogen-activated protein kinase (p38MAPK) at Thr180 and Tyr182. The receptor for LDL is ApoER2, a splice variant of the classical ApoE receptor. ApoER2 stimulation leads to association of the Src family kinase Fgr which is probably responsible for subsequent phosphorylation of p38MAPK. This stimulation is transient because LDL also increases the activity of PECAM-1, which stimulates phosphatases that dephosphorylate p38MAPK.
Evidence (PubMed): 15459198, 12038793, 12775720